# Prexasertib (USAN/INN)
KEGG drug D11206

Properties:
- Formula: C18H19N7O2
- Exact mass: 365.1600
- Mol weight: 365.39

Efficacy:
- Antineoplastic, Checkpoint kinase inhibitor

Targets:
- CHEK1

Pathways of the targets:
- Cell cycle (hsa04110)
- p53 signaling pathway (hsa04115)

Classification:
- Target-based classification of drugs > Protein kinases > Serine/threonine kinases > CAMK group > CHEK1

Comment:
- Treatment of advanced cancer

Cross-references:
- CAS: 1234015-52-1
- PubChem: 384585184
